PRP4K (Homo sapiens): relations recorded in PhosphoSitePlus

PRP4K controls phosphorylation of ELK1 [PMID 10637505, 10799319, 20126313, 23114923, 23322625, 34572320].